Organism: Homo sapiens
Source: UniProt tissue, tissue

Members (4):
- ETS1, ITSN1, PUM1, PUM2

Category: All fetal tissues tested